SynGO synapse annotation of Erc2
Organism: Mus musculus
Type: Gene Ontology causal activity model
Rationale: It is demonstrated that ELKS2 is required to maintain the structural integrity of the active zone. Genetic removal of active zone proteins RIM1, RIM2, ELKS1 and ELKS2 leads to a loss of Bassoon, Munc13 and Piccolo, and a reduction of RIMBP2 and Cav2.1 (Figure 1), thus showing a severe reduction of the active zone. In line with disruption of the active zone, multiple essential functions of the presynaptic terminal are affected, including vesicle docking (figure 2), vesicle priming (figure 7), spontaneous and action potential induced fusion (figure 3 and 5) and calcium influx (figure 4). Removal of RIM1/2 or ELKS1/2 alone is not sufficient to disrupt the active zone (figure 7). 10/4/2017 Pim - I have added the link to SynGO ID #330 that shows that ELKS2 is itself localized to the AZ. I think this strengthens the selected term.. Experimental description: The quadruple homozygote floxed mice for RIM1αβ, RIM2αβγ, ELKS1α, and ELKS2α were generated by crossing single conditional knockout mice (Kaeser et al., 2008; Kaeser et al., 2009; Kaeser et al., 2011 ; Liu et al., 2014).
Gene products: Erc2

Annotated activities:
1. structural constituent of presynaptic active zone, enabled by Erc2 [PMID 27537483]
   occurs in: hippocampal formation [PMID 27537483]